Curated chemical-gene interactions, Comparative Toxicogenomics Database
Organism: Sus scrofa domesticus

Effects on cell and tissue processes:
- [Acetaminophen results in increased positive regulation of glycolytic process] which results in increased abundance of the compound, in Plasma (PMID 32061126)

Compound: Citric Acid (MeSH D019343)
